Pathway: amonabactin biosynthesis
Organism: Aeromonas hydrophila

Class: Siderophore biosynthesis

Member: Putative isochorismate synthase, gene amoA, UniProt P23300, EC 5.4.4.2
  chorismate = isochorismate [RHEA:18985]
